prucalopride
Mus musculus, Comparative Toxicogenomics Database, MeSH C406662

Prucalopride results in increased abundance of protein:
- App (PMID 18061284)

Interactions in context:
- prucalopride binds to and results in increased activity of HTR4 protein (PMID 18061284)
